8-chloroadenosine
Mus musculus, Comparative Toxicogenomics Database, MeSH C075440

8-chloroadenosine results in decreased expression of mRNA:
- Atm, Sod2, Trp53, Ung (PMID 31778309)
- Ccl5, Il18 (PMID 31066272)

8-chloroadenosine results in increased expression of mRNA:
- Mdm2, Txnip (PMID 31778309)

8-chloroadenosine results in increased expression of protein:
- Txnip (PMID 31778309)

Effects on cell and tissue processes:
- 8-chloroadenosine results in increased apoptotic process, in Macrophages, Cell Line (PMID 31778309)
- 8-chloroadenosine results in increased ATP biosynthetic process, in Macrophages, Cell Line (PMID 31778309)
- 8-chloroadenosine results in decreased cellular metabolic process, in Macrophages, Cell Line (PMID 31778309)
- 8-chloroadenosine results in increased CTP biosynthetic process, in Macrophages, Cell Line (PMID 31778309)
- 8-chloroadenosine results in increased GTP biosynthetic process, in Macrophages, Cell Line (PMID 31778309)
- 8-chloroadenosine results in decreased lactic acid secretion, in Macrophages, Cell Line (PMID 31778309)
- 8-chloroadenosine affects mitochondrial respirasome, in Macrophages, Cell Line, Mitochondria (PMID 31778309)
- 8-chloroadenosine results in decreased necrotic cell death, in Macrophages, Cell Line (PMID 31778309)
- 8-chloroadenosine results in increased UTP biosynthetic process, in Macrophages, Cell Line (PMID 31778309)
